her4.4 (ZFIN:ZDB-GENE-081031-104)
Organism: Danio rerio
Type: Gene Ontology causal activity model

Annotated activities:
- her4.4 acts causally upstream of or within peripheral nervous system neuron axonogenesis [genetic interaction: PMID 19084503]